Nucleotide Salvage Pathway in Escherichia coli DH1
Subsystem of iECDH1ME8569_1439, a genome-scale metabolic model of Escherichia coli DH1. It holds 141 reactions and 80 genes.
The model file names no subsystems; reactions are grouped by the subsystem or pathway that their identifiers have in BiGG, VMH, KEGG or MetaCyc, so a group may be only a fragment of its pathway.

1. 2',3'-cyclic-nucleotide phosphodiesterase (UMP) (periplasm) (23PDE2pp), EC 3.1.4.16
   2',3'-Cyclic UMP + H2O → 3 UMP + H+  (periplasm)
   Genes: ECDH1ME8569_o0082

2. 3'-nucleotidase (UMP) (periplasm) (3NTD2pp), EC 3.1.3.6
   3 UMP + H2O → Phosphate + Uridine  (periplasm)
   Genes: ECDH1ME8569_o0082

3. 2',3'-cyclic-nucleotide phosphodiesterase (CMP) (periplasm) (23PDE4pp), EC 3.1.4.16
   2',3'-Cyclic CMP + H2O → 3 CMP + H+  (periplasm)
   Genes: ECDH1ME8569_o0082

4. 3'-nucleotidase (CMP) (periplasm) (3NTD4pp), EC 3.1.3.6
   3 CMP + H2O → Cytidine + Phosphate  (periplasm)
   Genes: ECDH1ME8569_o0082

5. 2',3'-cyclic-nucleotide phosphodiesterase (AMP) (periplasm) (23PDE7pp), EC 3.1.4.16
   2',3'-Cyclic AMP + H2O → 3 AMP + H+  (periplasm)
   Genes: ECDH1ME8569_o0082

6. 3'-nucleotidase (AMP) (periplasm) (3NTD7pp), EC 3.1.3.6
   3 AMP + H2O → Adenosine + Phosphate  (periplasm)
   Genes: ECDH1ME8569_o0082

7. 2',3'-cyclic-nucleotide phosphodiesterase (GMP) (periplasm) (23PDE9pp), EC 3.1.4.16
   2',3'-Cyclic GMP + H2O → Guanosine 3 phosphate + H+  (periplasm)
   Genes: ECDH1ME8569_o0082

8. 3'-nucleotidase (GMP) (periplasm) (3NTD9pp), EC 3.1.3.6
   Guanosine 3 phosphate + H2O → Guanosine + Phosphate  (periplasm)
   Genes: ECDH1ME8569_o0082

9. Adentylate kinase (GTP) (ADK3), EC 2.7.4.10, 2.7.4.4
   AMP + GTP ⇌ ADP + GDP  (cytosol)
   Genes: adk [ECDH1ME8569_0458]

10. Adenylate cyclase (ADNCYC), EC 4.6.1.1
   ATP → CAMP + Diphosphate  (cytosol)
   Genes: cyaA [ECDH1ME8569_3685]

11. 3',5'-cyclic-nucleotide phosphodiesterase (PDE1), EC 3.1.4.53, 3.1.4.17
   CAMP + H2O → AMP + H+  (cytosol)
   Genes: dos [ECDH1ME8569_1432]

12. Adenylate kinase (ADK1), EC 2.7.4.3
   AMP + ATP ⇌ 2 ADP  (cytosol)
   Genes: adk [ECDH1ME8569_0458]

13. Ap4A synthetase (AP4AS), EC 2.7.7
   2 ATP + H+ → P1,P4-Bis(5'-adenosyl) tetraphosphate + Diphosphate  (cytosol)
   Genes: lysU [ECDH1ME8569_3989]

14. Ap4A hydrolase (AP4AH), EC 3.6.1.41
   P1,P4-Bis(5'-adenosyl) tetraphosphate + H2O → 2 ADP + 2 H+  (cytosol)
   Genes: apaH [ECDH1ME8569_0048]

15. Ap5A hydrolase (AP5AH), EC 3.6.1.61
   P1,P5-Bis(5'-adenosyl) pentaphosphate + H2O → ADP + ATP + 2 H+  (cytosol)
   Genes: apaH [ECDH1ME8569_0048]

16. ADPribose diphosphatase (ADPRDP), EC 3.6.1.13
   ADPribose + H2O → AMP + 2 H+ + Alpha-D-Ribose 5-phosphate  (cytosol)
   Genes: nudE [ECDH1ME8569_3276] or nudF [ECDH1ME8569_2930]

17. AMP nucleosidase (AMPN), EC 3.2.2.4
   AMP + H2O → Adenine + Alpha-D-Ribose 5-phosphate  (cytosol)
   Genes: amn [ECDH1ME8569_1920]

18. Adenine deaminase (ADD), EC 3.5.4.2
   Adenine + H2O + H+ → Hypoxanthine + Ammonium  (cytosol)
   Genes: ade [ECDH1ME8569_3550]

19. Hypoxanthine dehydrogenase (HXAND), EC 1.17.1.4
   H2O + Hypoxanthine + NAD+ → H+ + NADH + Xanthine  (cytosol)
   Genes: xdhA [ECDH1ME8569_2769] and xdhB [ECDH1ME8569_2770] and xdhC [ECDH1ME8569_2771]

20. Purine-nucleoside phosphorylase (Xanthosine) (PUNP7), EC 2.4.2.1, 2.4.2.-
   Phosphate + Xanthosine ⇌ Alpha-D-Ribose 1-phosphate + Xanthine  (cytosol)
   Genes: xapA [ECDH1ME8569_2340]

21. Purine-nucleoside phosphorylase (Adenosine) (PUNP1), EC 2.4.2.1
   Adenosine + Phosphate ⇌ Adenine + Alpha-D-Ribose 1-phosphate  (cytosol)
   Genes: deoD [ECDH1ME8569_4240]

22. Adenine phosphoribosyltransferase (ADPT), EC 2.4.2.8, 2.4.2.7
   Adenine + 5-Phospho-alpha-D-ribose 1-diphosphate → AMP + Diphosphate  (cytosol)
   Genes: apt [ECDH1ME8569_0453]

23. Purine-nucleoside phosphorylase (Deoxyadenosine) (PUNP2), EC 2.4.2.1
   Deoxyadenosine + Phosphate ⇌ 2-Deoxy-D-ribose 1-phosphate + Adenine  (cytosol)
   Genes: deoD [ECDH1ME8569_4240]

24. Deoxyuridine phosphorylase (DURIPP), EC 2.4.2.3, 2.4.2.1, 2.4.2.4, 2.4.2.2
   Deoxyuridine + Phosphate ⇌ 2-Deoxy-D-ribose 1-phosphate + Uracil  (cytosol)
   Genes: deoA [ECDH1ME8569_4238] or deoD [ECDH1ME8569_4240]

25. Purine-nucleoside phosphorylase (Deoxyguanosine) (PUNP4), EC 2.4.2.1, 2.4.2.4
   Deoxyguanosine + Phosphate ⇌ 2-Deoxy-D-ribose 1-phosphate + Guanine  (cytosol)
   Genes: xapA [ECDH1ME8569_2340] or deoD [ECDH1ME8569_4240]

26. Purine-nucleoside phosphorylase (Deoxyinosine) (PUNP6), EC 2.4.2.1, 2.4.2.4
   Deoxyinosine + Phosphate ⇌ 2-Deoxy-D-ribose 1-phosphate + Hypoxanthine  (cytosol)
   Genes: xapA [ECDH1ME8569_2340] or deoD [ECDH1ME8569_4240]

27. Thymidine phosphorylase (TMDPP), EC 2.4.2.4, 2.4.2.2
   Phosphate + Thymidine ⇌ 2-Deoxy-D-ribose 1-phosphate + Thymine  (cytosol)
   Genes: deoA [ECDH1ME8569_4238]

28. Hypoxanthine phosphoribosyltransferase (Hypoxanthine) (HXPRT), EC 2.4.2.8
   Hypoxanthine + 5-Phospho-alpha-D-ribose 1-diphosphate → IMP + Diphosphate  (cytosol)
   Genes: gpt [ECDH1ME8569_0226] or hpt [ECDH1ME8569_0119]

29. 5'-nucleotidase (IMP) (NTD11), EC 3.1.3.5, 3.1.3.99
   H2O + IMP → Inosine + Phosphate  (cytosol)
   Genes: surE [ECDH1ME8569_2654]

30. Inosine hydrolase (INSH), EC 3.2.2.8, 3.2.2.2, 3.2.2.1
   H2O + Inosine → Hypoxanthine + D-Ribose  (cytosol)
   Genes: rihC [ECDH1ME8569_0027]

31. Purine-nucleoside phosphorylase (Inosine) (PUNP5), EC 2.4.2.15, 2.4.2.1
   Inosine + Phosphate ⇌ Hypoxanthine + Alpha-D-Ribose 1-phosphate  (cytosol)
   Genes: xapA [ECDH1ME8569_2340] or deoD [ECDH1ME8569_4240]

32. Purine-nucleoside phosphorylase (Guanosine) (PUNP3), EC 2.4.2.15, 2.4.2.1
   Guanosine + Phosphate ⇌ Guanine + Alpha-D-Ribose 1-phosphate  (cytosol)
   Genes: xapA [ECDH1ME8569_2340] or deoD [ECDH1ME8569_4240]

33. Guanine deaminase (GUAD), EC 3.5.4.3
   Guanine + H2O + H+ → Ammonium + Xanthine  (cytosol)
   Genes: guaD [ECDH1ME8569_2786]

34. Xanthine dehydrogenase (XAND), EC 1.17.1.4
   H2O + NAD+ + Xanthine → H+ + NADH + Urate  (cytosol)
   Genes: xdhA [ECDH1ME8569_2769] and xdhB [ECDH1ME8569_2770] and xdhC [ECDH1ME8569_2771]

35. Xanthine phosphoribosyltransferase (XPPT), EC 2.4.2.8, 2.4.2.22
   5-Phospho-alpha-D-ribose 1-diphosphate + Xanthine → Diphosphate + Xanthosine 5'-phosphate  (cytosol)
   Genes: gpt [ECDH1ME8569_0226]

36. 5'-nucleotidase (XMP) (NTD10), EC 3.1.3.5
   H2O + Xanthosine 5'-phosphate → Phosphate + Xanthosine  (cytosol)
   Genes: surE [ECDH1ME8569_2654]

37. Xanthosine hydrolase (XTSNH), EC 3.2.2.1
   H2O + Xanthosine → D-Ribose + Xanthine  (cytosol)
   Genes: rihC [ECDH1ME8569_0027]

38. Guanine phosphoribosyltransferase (GUAPRT), EC 2.4.2.8, 2.4.2.7, 2.4.2.22
   Guanine + 5-Phospho-alpha-D-ribose 1-diphosphate → GMP + Diphosphate  (cytosol)
   Genes: gpt [ECDH1ME8569_0226] or hpt [ECDH1ME8569_0119]

39. Guanylate kinase (GMP:ATP) (GK1), EC 2.7.4.8
   ATP + GMP ⇌ ADP + GDP  (cytosol)
   Genes: gmk [ECDH1ME8569_3533]

40. 5'-nucleotidase (GMP) (NTD9), EC 3.1.3.5
   GMP + H2O → Guanosine + Phosphate  (cytosol)
   Genes: surE [ECDH1ME8569_2654]

41. Guanosine kinase (GSNK), EC 2.7.1.73
   ATP + Guanosine → ADP + GMP + H+  (cytosol)
   Genes: gsk [ECDH1ME8569_0461]

42. Pyrimidine-nucleoside phosphorylase (uracil) (PYNP2r), EC 2.4.2.3, 2.4.2.2
   Phosphate + Uridine ⇌ Alpha-D-Ribose 1-phosphate + Uracil  (cytosol)
   Genes: udp [ECDH1ME8569_3710]

43. Dihydrouracil dehydrogenase (NAD) (DURADx), EC 1.3.1.1
   5,6-dihydrouracil + NAD+ ⇌ H+ + NADH + Uracil  (cytosol)
   Genes: yeiA [ECDH1ME8569_2083] and yeiT [ECDH1ME8569_2082]

44. Pyrimidine oxygenase (PYROX)
   H+ + NADH + O2 + Uracil → NAD+ + Ureidoacrylate peracid  (cytosol)
   Genes: rutA [ECDH1ME8569_0966] and rutF [ECDH1ME8569_0961]

45. Peroxyureidoacrylate hydrolase (URACPAH), EC 3.5.1.110
   H2O + Ureidoacrylate peracid → Carbamate + H+ + Peroxyaminoacrylate  (cytosol)
   Genes: rutB [ECDH1ME8569_0965]

46. Carbamate deaminase (CBMD), EC 4.2.1.104, 3.5.1.110
   Carbamate + 2 H+ → CO2 + Ammonium  (cytosol)
   Genes: none (spontaneous)

47. Peroxyaminoacrylate reductase (POAACR)
   NADH + Peroxyaminoacrylate → 3-Aminoacrylate + H2O + NAD+  (cytosol)
   Genes: rutC [ECDH1ME8569_0964]

48. 3-aminoacrylate hydrolase (3AMACHYD), EC 3.5.1.-
   3-Aminoacrylate + H2O + H+ → Malonate semialdehyde + Ammonium  (cytosol)
   Genes: rutD [ECDH1ME8569_0963]

49. Malonic semialdehyde reductase (MSAR), EC 1.1.1.298, 1.1.1.-
   H+ + Malonate semialdehyde + NADPH → 3-Hydroxypropanoate + NADP+  (cytosol)
   Genes: rutE [ECDH1ME8569_0962] or ydfG [ECDH1ME8569_1482]

50. Uracil phosphoribosyltransferase (UPPRT), EC 2.4.2.9
   5-Phospho-alpha-D-ribose 1-diphosphate + Uracil → Diphosphate + UMP  (cytosol)
   Genes: upp [ECDH1ME8569_2424]

51. 5'-nucleotidase (UMP) (NTD2), EC 3.1.3.5
   H2O + UMP → Phosphate + Uridine  (cytosol)
   Genes: surE [ECDH1ME8569_2654] or yjjG [ECDH1ME8569_4229]

52. Uridine kinase (GTP:Uridine) (URIK2), EC 2.7.1.48
   GTP + Uridine → GDP + H+ + UMP  (cytosol)
   Genes: udk [ECDH1ME8569_2003]

53. UMP kinase (UMPK), EC 2.7.4.4, 2.7.4.22, 2.7.4.14
   ATP + UMP ⇌ ADP + UDP  (cytosol)
   Genes: cmk [ECDH1ME8569_0861] or pyrH [ECDH1ME8569_0164]

54. Insosine kinase (INSK), EC 2.7.1.73
   ATP + Inosine → ADP + H+ + IMP  (cytosol)
   Genes: gsk [ECDH1ME8569_0461]

55. ATP amine hydrolysis (spontaneous) (ATPHs), EC 3.5.4.17, 3.5.4.18
   ATP + H2O + H+ → ITP + Ammonium  (cytosol)
   Genes: none (spontaneous)

56. Adentylate kinase (ITP) (ADK4)
   AMP + ITP ⇌ ADP + IDP  (cytosol)
   Genes: adk [ECDH1ME8569_0458]

57. Nucleoside-triphosphatase (ITP) (NTP10), EC 3.6.1.5
   H2O + ITP → H+ + IDP + Phosphate  (cytosol)
   Genes: rsgA [ECDH1ME8569_4021] or yjjX [ECDH1ME8569_4251]

58. Nucleoside triphosphate pyrophosphorylase (itp) (NTPP9), EC 3.6.1.8, 3.6.1.-, 3.6.1.9
   H2O + ITP → H+ + IMP + Diphosphate  (cytosol)
   Genes: rdgB [ECDH1ME8569_2854]

59. CMP nucleosidase (CMPN), EC 3.2.2.10
   CMP + H2O → Cytosine + Alpha-D-Ribose 5-phosphate  (cytosol)

60. Cytosine deaminase (CSND), EC 3.5.4.1
   Cytosine + H2O + H+ → Ammonium + Uracil  (cytosol)
   Genes: codA [ECDH1ME8569_0324]

61. Cytidylate kinase (CMP) (CYTK1), EC 2.7.4.25, 2.7.4.14
   ATP + CMP ⇌ ADP + CDP  (cytosol)
   Genes: cmk [ECDH1ME8569_0861]

62. Nucleoside-diphosphate kinase (ATP:CDP) (NDPK3), EC 2.7.4.6
   ATP + CDP ⇌ ADP + CTP  (cytosol)
   Genes: ndk [ECDH1ME8569_2445] or adk [ECDH1ME8569_0458]

63. Nucleoside-triphosphatase (CTP) (NTP5), EC 3.6.1.5, 3.6.1.15
   CTP + H2O → CDP + H+ + Phosphate  (cytosol)
   Genes: rsgA [ECDH1ME8569_4021]

64. Ribonucleoside-diphosphate reductase (CDP) (RNDR3), EC 1.17.4.1
   CDP + Reduced thioredoxin → DCDP + H2O + Oxidized thioredoxin  (cytosol)
   Genes: ((nrdA [ECDH1ME8569_2169] and nrdB [ECDH1ME8569_2170]) and trxA [ECDH1ME8569_3662]) or ((nrdA [ECDH1ME8569_2169] and nrdB [ECDH1ME8569_2170]) and trxC [ECDH1ME8569_2509])

65. Cytidylate kinase (dCMP) (CYTK2), EC 2.7.4.13, 2.7.4.14, 2.7.4.25
   ATP + DCMP ⇌ ADP + DCDP  (cytosol)
   Genes: cmk [ECDH1ME8569_0861]

66. Nucleoside-diphosphate kinase (ATP:dCDP) (NDPK7), EC 2.7.4.6
   ATP + DCDP ⇌ ADP + DCTP  (cytosol)
   Genes: adk [ECDH1ME8569_0458] or ndk [ECDH1ME8569_2445]

67. DCTP deaminase (DCTPD), EC 3.5.4.13
   DCTP + H2O + H+ → DUTP + Ammonium  (cytosol)
   Genes: dcd [ECDH1ME8569_2002]

68. DUTP diphosphatase (DUTPDP), EC 3.6.1.-, 3.6.1.23, 3.6.1.9
   DUTP + H2O → DUMP + H+ + Diphosphate  (cytosol)
   Genes: dut [ECDH1ME8569_3525] or nudI [ECDH1ME8569_2187]

69. 5'-nucleotidase (dUMP) (NTD1), EC 3.1.3.5, 3.1.3.89
   DUMP + H2O → Deoxyuridine + Phosphate  (cytosol)
   Genes: yfbR [ECDH1ME8569_2228] or surE [ECDH1ME8569_2654] or yjjG [ECDH1ME8569_4229]

70. Deoxyuridine kinase (ATP:Deoxyuridine) (DURIK1), EC 2.7.1.145, 2.7.1.21
   ATP + Deoxyuridine → ADP + DUMP + H+  (cytosol)
   Genes: tdk [ECDH1ME8569_1176]

71. Thymidylate synthase (TMDS), EC 2.1.1.45
   DUMP + 5,10-Methylenetetrahydrofolate → 7,8-Dihydrofolate + DTMP  (cytosol)
   Genes: thyA [ECDH1ME8569_2734]

72. DTMP kinase (DTMPK), EC 2.7.4.13, 2.7.4.12, 2.7.4.9
   ATP + DTMP ⇌ ADP + DTDP  (cytosol)
   Genes: tmk [ECDH1ME8569_1033]

73. Nucleoside-diphosphate kinase (ATP:dTDP) (NDPK4), EC 2.7.4.6
   ATP + DTDP ⇌ ADP + DTTP  (cytosol)
   Genes: adk [ECDH1ME8569_0458] or ndk [ECDH1ME8569_2445]

74. Nucleoside triphosphate pyrophosphorylase (dttp) (NTPP7), EC 3.6.1.19, 3.6.1.9
   DTTP + H2O → DTMP + H+ + Diphosphate  (cytosol)
   Genes: mazG [ECDH1ME8569_2691] or nudI [ECDH1ME8569_2187]

75. 5'-nucleotidase (dTMP) (NTD5), EC 3.1.3.35, 3.1.3.89, 3.1.3.5
   DTMP + H2O → Phosphate + Thymidine  (cytosol)
   Genes: yfbR [ECDH1ME8569_2228] or surE [ECDH1ME8569_2654] or yjjG [ECDH1ME8569_4229]

76. Thymidine kinase (ATP:thymidine) (TMDK1), EC 2.7.1.145, 2.7.1.21
   ATP + Thymidine → ADP + DTMP + H+  (cytosol)
   Genes: tdk [ECDH1ME8569_1176]

77. Uridylate kinase (dUMP) (URIDK2r), EC 2.7.4.13, 2.7.4.4, 2.7.4.9
   ATP + DUMP ⇌ ADP + DUDP  (cytosol)
   Genes: EcDH1_3432

78. Nucleoside-diphosphate kinase (ATP:dUDP) (NDPK6), EC 2.7.4.6
   ATP + DUDP ⇌ ADP + DUTP  (cytosol)
   Genes: ndk [ECDH1ME8569_2445] or adk [ECDH1ME8569_0458]

79. Nucleoside triphosphate pyrophosphorylase (dctp) (NTPP3), EC 3.6.1.9, 3.6.1.12, 3.6.1.65
   DCTP + H2O → DCMP + H+ + Diphosphate  (cytosol)
   Genes: mazG [ECDH1ME8569_2691] or nudI [ECDH1ME8569_2187] or nudG [ECDH1ME8569_1703]

80. 5'-nucleotidase (dCMP) (NTD3), EC 3.1.3.5, 3.1.3.89
   DCMP + H2O → Deoxycytidine + Phosphate  (cytosol)
   Genes: surE [ECDH1ME8569_2654] or yfbR [ECDH1ME8569_2228]

81. Deoxycytidine deaminase (DCYTD), EC 3.5.4.5
   Deoxycytidine + H2O + H+ → Deoxyuridine + Ammonium  (cytosol)
   Genes: cdd [ECDH1ME8569_2079]

82. Ribonucleoside-diphosphate reductase (CDP) (glutaredoxin) (RNDR3b)
   CDP + Glutaredoxin (reduced) → DCDP + Glutaredoxin (oxidized) + H2O  (cytosol)
   Genes: (grxA [ECDH1ME8569_0801] and (nrdE [ECDH1ME8569_2591] and nrdF [ECDH1ME8569_2592])) or (grxC [ECDH1ME8569_3495] and (nrdE [ECDH1ME8569_2591] and nrdF [ECDH1ME8569_2592])) or (grxD [ECDH1ME8569_1598] and (nrdE [ECDH1ME8569_2591] and nrdF [ECDH1ME8569_2592])) or (grxB [ECDH1ME8569_0999] and (nrdE [ECDH1ME8569_2591] and nrdF [ECDH1ME8569_2592]))

83. Nucleoside triphosphate pyrophosphorylase (ctp) (NTPP4), EC 3.6.1.8, 3.6.1.9, 3.6.1.65
   CTP + H2O → CMP + H+ + Diphosphate  (cytosol)
   Genes: nudG [ECDH1ME8569_1703] or mazG [ECDH1ME8569_2691]

84. Ribonucleoside-triphosphate reductase (CTP) (flavodoxin) (RNTR3c2)
   CTP + 2 Flavodoxin reduced + 2 H+ → DCTP + 2 Flavodoxin semi oxidized + H2O  (cytosol)
   Genes: (fldA [ECDH1ME8569_0642] and fpr [ECDH1ME8569_3793] and nrdD [ECDH1ME8569_4094] and nrdG [ECDH1ME8569_4093]) or (fldB [ECDH1ME8569_2797] and fpr [ECDH1ME8569_3793] and nrdD [ECDH1ME8569_4094] and nrdG [ECDH1ME8569_4093]) or (fldA [ECDH1ME8569_0642] and nrdD [ECDH1ME8569_4094]) or (fldB [ECDH1ME8569_2797] and nrdD [ECDH1ME8569_4094])

85. Gp4G hydrolase (GP4GH)
   P1,P4-Bis(5'-guanosyl) tetraphosphate + H2O → 2 GDP + 2 H+  (cytosol)
   Genes: apaH [ECDH1ME8569_0048]

86. GTP amine hydrolysis (spontaneous) (GTPHs)
   GTP + H2O + H+ → Ammonium + XTP  (cytosol)
   Genes: none (spontaneous)

87. Nucleoside-triphosphatase (XTP) (NTP12), EC 3.6.1
   H2O + XTP → H+ + Phosphate + XDP  (cytosol)
   Genes: yjjX [ECDH1ME8569_4251]

88. Nucleoside triphosphate pyrophosphorylase (xtp) (NTPP11), EC 3.6.1.66, 3.6.1.-
   H2O + XTP → H+ + Diphosphate + Xanthosine 5'-phosphate  (cytosol)
   Genes: rdgB [ECDH1ME8569_2854]

89. Guanylate cyclase (GUACYC), EC 4.6.1.2, 4.6.1.1
   GTP → 3',5'-Cyclic GMP + Diphosphate  (cytosol)

90. 3',5'-cyclic-nucleotide phosphodiesterase (PDE4), EC 3.1.4.35, 3.1.4.17
   3',5'-Cyclic GMP + H2O → GMP + H+  (cytosol)
   Genes: dos [ECDH1ME8569_1432]

91. Nucleoside-diphosphate kinase (ATP:GDP) (NDPK1), EC 2.7.4.6
   ATP + GDP ⇌ ADP + GTP  (cytosol)
   Genes: adk [ECDH1ME8569_0458] or ndk [ECDH1ME8569_2445]

92. Nucleoside-diphosphate kinase (ATP:UDP) (NDPK2), EC 2.7.4.6
   ATP + UDP ⇌ ADP + UTP  (cytosol)
   Genes: adk [ECDH1ME8569_0458] or ndk [ECDH1ME8569_2445]

93. Nucleoside triphosphate pyrophosphorylase (utp) (NTPP8), EC 3.6.1.8, 3.6.1.9
   H2O + UTP → H+ + Diphosphate + UMP  (cytosol)
   Genes: mazG [ECDH1ME8569_2691]

94. Ribonucleoside-triphosphate reductase (UTP) (flavodoxin) (RNTR4c2)
   2 Flavodoxin reduced + 2 H+ + UTP → DUTP + 2 Flavodoxin semi oxidized + H2O  (cytosol)
   Genes: (fldA [ECDH1ME8569_0642] and fpr [ECDH1ME8569_3793] and nrdD [ECDH1ME8569_4094] and nrdG [ECDH1ME8569_4093]) or (fldB [ECDH1ME8569_2797] and fpr [ECDH1ME8569_3793] and nrdD [ECDH1ME8569_4094] and nrdG [ECDH1ME8569_4093]) or (fldA [ECDH1ME8569_0642] and nrdD [ECDH1ME8569_4094]) or (fldB [ECDH1ME8569_2797] and nrdD [ECDH1ME8569_4094])

95. Nicotinate-nucleotide adenylyltransferase (NNATr), EC 2.7.7.18, 2.7.7.1
   ATP + H+ + Nicotinate D-ribonucleotide ⇌ Deamino-NAD+ + Diphosphate  (cytosol)
   Genes: nadD [ECDH1ME8569_0608]

96. 5'-nucleotidase (dCMP) (NTD3pp), EC 3.1.3.5, 3.1.3.89
   DCMP + H2O → Deoxycytidine + Phosphate  (periplasm)
   Genes: ushA [ECDH1ME8569_0464] or aphA [ECDH1ME8569_3913]

97. 5'-nucleotidase (CMP) (NTD4), EC 3.1.3.5, 3.1.3.91
   CMP + H2O → Cytidine + Phosphate  (cytosol)
   Genes: surE [ECDH1ME8569_2654]

98. Cytidine deaminase (CYTD), EC 3.5.4.5
   Cytidine + H2O + H+ → Ammonium + Uridine  (cytosol)
   Genes: cdd [ECDH1ME8569_2079]

99. Cytidine kinase (GTP) (CYTDK2), EC 2.7.1.48, 2.7.1.213
   Cytidine + GTP → CMP + GDP + H+  (cytosol)
   Genes: udk [ECDH1ME8569_2003]

100. 5'-nucleotidase (CMP) (NTD4pp), EC 3.1.3.5, 3.1.3.91
   CMP + H2O → Cytidine + Phosphate  (periplasm)
   Genes: ushA [ECDH1ME8569_0464] or aphA [ECDH1ME8569_3913]

101. 5'-nucleotidase (dTMP) (NTD5pp), EC 3.1.3.35, 3.1.3.89, 3.1.3.5
   DTMP + H2O → Phosphate + Thymidine  (periplasm)
   Genes: ushA [ECDH1ME8569_0464] or aphA [ECDH1ME8569_3913]

102. 5'-nucleotidase (dAMP) (NTD6pp), EC 3.1.3.5, 3.1.3.89
   DAMP + H2O → Deoxyadenosine + Phosphate  (periplasm)
   Genes: ushA [ECDH1ME8569_0464] or aphA [ECDH1ME8569_3913]

103. 5'-nucleotidase (AMP) (NTD7), EC 3.1.3.5
   AMP + H2O → Adenosine + Phosphate  (cytosol)
   Genes: surE [ECDH1ME8569_2654]

104. Adenosine kinase (ADNK1), EC 2.7.1.74, 2.7.1.20
   Adenosine + ATP → ADP + AMP + H+  (cytosol)
   Genes: adk [ECDH1ME8569_0458]

105. Adenosine deaminase (ADA), EC 3.5.4.4
   Adenosine + H2O + H+ → Inosine + Ammonium  (cytosol)
   Genes: add [ECDH1ME8569_1566]

106. 5'-nucleotidase (AMP) (NTD7pp), EC 3.1.3.5
   AMP + H2O → Adenosine + Phosphate  (periplasm)
   Genes: ushA [ECDH1ME8569_0464] or aphA [ECDH1ME8569_3913]

107. 5'-nucleotidase (XMP) (NTD10pp), EC 3.1.3.5
   H2O + Xanthosine 5'-phosphate → Phosphate + Xanthosine  (periplasm)
   Genes: ushA [ECDH1ME8569_0464] or aphA [ECDH1ME8569_3913]

108. 5'-nucleotidase (dGMP) (NTD8pp), EC 3.1.3.5, 3.1.3.89
   DGMP + H2O → Deoxyguanosine + Phosphate  (periplasm)
   Genes: ushA [ECDH1ME8569_0464] or aphA [ECDH1ME8569_3913]

109. 5'-nucleotidase (GMP) (NTD9pp), EC 3.1.3.5
   GMP + H2O → Guanosine + Phosphate  (periplasm)
   Genes: ushA [ECDH1ME8569_0464] or aphA [ECDH1ME8569_3913]

110. 5'-nucleotidase (IMP) (NTD11pp), EC 3.1.3.5, 3.1.3.99
   H2O + IMP → Inosine + Phosphate  (periplasm)
   Genes: ushA [ECDH1ME8569_0464] or aphA [ECDH1ME8569_3913]

111. 5'-nucleotidase (dIMP) (periplasm) (NTD12pp)
   DIMP C10H12N4O7P + H2O → Deoxyinosine + Phosphate  (periplasm)
   Genes: ushA [ECDH1ME8569_0464] or aphA [ECDH1ME8569_3913]

112. 5'-nucleotidase (dUMP) (NTD1pp), EC 3.1.3.5, 3.1.3.89
   DUMP + H2O → Deoxyuridine + Phosphate  (periplasm)
   Genes: ushA [ECDH1ME8569_0464] or aphA [ECDH1ME8569_3913]

113. 5'-nucleotidase (UMP) (NTD2pp), EC 3.1.3.5
   H2O + UMP → Phosphate + Uridine  (periplasm)
   Genes: ushA [ECDH1ME8569_0464] or aphA [ECDH1ME8569_3913]

114. Nucleoside-triphosphatase (GTP) (NTP3), EC 3.6.1.5, 3.6.5.5, 3.6.1.15, 3.6.5.3, 3.6.5.1, 3.6.5.2, 3.6.5.6, 3.6.5.4
   GTP + H2O → GDP + H+ + Phosphate  (cytosol)
   Genes: rsgA [ECDH1ME8569_4021]

115. Nucleoside-triphosphatase (GTP) (periplasm) (NTP3pp), EC 3.6.1.5, 3.6.5.5, 3.6.1.15, 3.6.5.3, 3.6.5.1, 3.6.5.2, 3.6.5.6, 3.6.5.4
   GTP + H2O → GDP + H+ + Phosphate  (periplasm)
   Genes: appA [ECDH1ME8569_0932]

116. Nucleoside triphosphate pyrophosphorylase (gtp) (NTPP2), EC 3.6.1.8, 3.6.1.-, 3.6.1.9
   GTP + H2O → GMP + H+ + Diphosphate  (cytosol)
   Genes: mutT [ECDH1ME8569_0096] or mazG [ECDH1ME8569_2691]

117. Nucleoside triphosphate pyrophosphorylase (atp) (NTPP6), EC 3.6.1.8, 3.6.1.9
   ATP + H2O → AMP + H+ + Diphosphate  (cytosol)
   Genes: mazG [ECDH1ME8569_2691]

118. Nucleoside triphosphate tripolyhydrolase (NTPTP2)
   GTP + H2O → Guanosine + Inorganic triphosphate  (cytosol)
   Genes: dgt [ECDH1ME8569_0154]

119. Ribonucleoside-diphosphate reductase (ADP) (RNDR1), EC 1.17.4.1
   ADP + Reduced thioredoxin → DADP + H2O + Oxidized thioredoxin  (cytosol)
   Genes: ((nrdA [ECDH1ME8569_2169] and nrdB [ECDH1ME8569_2170]) and trxC [ECDH1ME8569_2509]) or ((nrdA [ECDH1ME8569_2169] and nrdB [ECDH1ME8569_2170]) and trxA [ECDH1ME8569_3662])

120. Deoxyadenylate kinase (DADK_copy1), EC 2.7.4.11, 2.7.4.13, 2.7.4.3
   ATP + DAMP ⇌ ADP + DADP  (cytosol)
   Genes: adk [ECDH1ME8569_0458]

121. Nucleoside-diphosphate kinase (ATP:dADP) (NDPK8), EC 2.7.4.6
   ATP + DADP ⇌ ADP + DATP  (cytosol)
   Genes: adk [ECDH1ME8569_0458] or ndk [ECDH1ME8569_2445]

122. DATP amine hydrolysis (spontaneous) (DATPHs)
   DATP + H2O + H+ → DITP(4-) + Ammonium  (cytosol)
   Genes: none (spontaneous)

123. Nucleoside-triphosphatase (dITP) (NTP11)
   DITP(4-) + H2O → DIDP; 2'-deoxyinosine-5'-diphosphate(3-) + H+ + Phosphate  (cytosol)
   Genes: yjjX [ECDH1ME8569_4251]

124. Nucleoside triphosphate pyrophosphorylase (ditp) (NTPP10), EC 3.6.1.66, 3.6.1.-
   DITP(4-) + H2O → DIMP C10H12N4O7P + H+ + Diphosphate  (cytosol)
   Genes: rdgB [ECDH1ME8569_2854]

125. 5'-nucleotidase (dIMP) (NTD12)
   DIMP C10H12N4O7P + H2O → Deoxyinosine + Phosphate  (cytosol)
   Genes: yfbR [ECDH1ME8569_2228] or surE [ECDH1ME8569_2654]

126. Nucleoside triphosphate pyrophosphorylase (datp) (NTPP5), EC 3.6.1.19, 3.6.1.9
   DATP + H2O → DAMP + H+ + Diphosphate  (cytosol)
   Genes: mazG [ECDH1ME8569_2691] or nudB [ECDH1ME8569_1811]

127. 5'-nucleotidase (dAMP) (NTD6), EC 3.1.3.5, 3.1.3.89
   DAMP + H2O → Deoxyadenosine + Phosphate  (cytosol)
   Genes: yfbR [ECDH1ME8569_2228] or surE [ECDH1ME8569_2654]

128. Deoxyadenosine deaminase (DADA), EC 3.5.4.4
   Deoxyadenosine + H2O + H+ → Deoxyinosine + Ammonium  (cytosol)
   Genes: add [ECDH1ME8569_1566]

129. Ribonucleoside-diphosphate reductase (ADP) (glutaredoxin) (RNDR1b)
   ADP + Glutaredoxin (reduced) → DADP + Glutaredoxin (oxidized) + H2O  (cytosol)
   Genes: (grxB [ECDH1ME8569_0999] and (nrdE [ECDH1ME8569_2591] and nrdF [ECDH1ME8569_2592])) or (grxC [ECDH1ME8569_3495] and (nrdE [ECDH1ME8569_2591] and nrdF [ECDH1ME8569_2592])) or (grxD [ECDH1ME8569_1598] and (nrdE [ECDH1ME8569_2591] and nrdF [ECDH1ME8569_2592])) or (grxA [ECDH1ME8569_0801] and (nrdE [ECDH1ME8569_2591] and nrdF [ECDH1ME8569_2592]))

130. Ribonucleoside-diphosphate reductase (GDP) (RNDR2), EC 1.17.4.1
   GDP + Reduced thioredoxin → DGDP + H2O + Oxidized thioredoxin  (cytosol)
   Genes: ((nrdA [ECDH1ME8569_2169] and nrdB [ECDH1ME8569_2170]) and trxA [ECDH1ME8569_3662]) or ((nrdA [ECDH1ME8569_2169] and nrdB [ECDH1ME8569_2170]) and trxC [ECDH1ME8569_2509])

131. Deoxyguanylate kinase (dGMP:ATP) (DGK1), EC 2.7.4.13, 2.7.4.12, 2.7.4.8
   ATP + DGMP ⇌ ADP + DGDP  (cytosol)
   Genes: gmk [ECDH1ME8569_3533]

132. Nucleoside-diphosphate kinase (ATP:dGDP) (NDPK5), EC 2.7.4.6
   ATP + DGDP ⇌ ADP + DGTP  (cytosol)
   Genes: adk [ECDH1ME8569_0458] or ndk [ECDH1ME8569_2445]

133. Nucleoside triphosphate pyrophosphorylase (dgtp) (NTPP1), EC 3.6.1.-, 3.6.1.19, 3.6.1.9
   DGTP + H2O → DGMP + H+ + Diphosphate  (cytosol)
   Genes: mutT [ECDH1ME8569_0096] or mazG [ECDH1ME8569_2691]

134. 5'-nucleotidase (dGMP) (NTD8), EC 3.1.3.5, 3.1.3.89
   DGMP + H2O → Deoxyguanosine + Phosphate  (cytosol)
   Genes: yfbR [ECDH1ME8569_2228] or surE [ECDH1ME8569_2654]

135. Nucleoside triphosphate tripolyhydrolase (NTPTP1), EC 3.1.5.1
   DGTP + H2O → Deoxyguanosine + Inorganic triphosphate  (cytosol)
   Genes: dgt [ECDH1ME8569_0154]

136. Ribonucleoside-diphosphate reductase (GDP) (glutaredoxin) (RNDR2b)
   GDP + Glutaredoxin (reduced) → DGDP + Glutaredoxin (oxidized) + H2O  (cytosol)
   Genes: (grxA [ECDH1ME8569_0801] and (nrdE [ECDH1ME8569_2591] and nrdF [ECDH1ME8569_2592])) or (grxC [ECDH1ME8569_3495] and (nrdE [ECDH1ME8569_2591] and nrdF [ECDH1ME8569_2592])) or (grxB [ECDH1ME8569_0999] and (nrdE [ECDH1ME8569_2591] and nrdF [ECDH1ME8569_2592])) or (grxD [ECDH1ME8569_1598] and (nrdE [ECDH1ME8569_2591] and nrdF [ECDH1ME8569_2592]))

137. Ribonucleoside-diphosphate reductase (UDP) (RNDR4), EC 1.17.4.1
   Reduced thioredoxin + UDP → DUDP + H2O + Oxidized thioredoxin  (cytosol)
   Genes: ((nrdA [ECDH1ME8569_2169] and nrdB [ECDH1ME8569_2170]) and trxA [ECDH1ME8569_3662]) or ((nrdA [ECDH1ME8569_2169] and nrdB [ECDH1ME8569_2170]) and trxC [ECDH1ME8569_2509])

138. Ribonucleoside-diphosphate reductase (UDP) (glutaredoxin) (RNDR4b)
   Glutaredoxin (reduced) + UDP → DUDP + Glutaredoxin (oxidized) + H2O  (cytosol)
   Genes: (grxA [ECDH1ME8569_0801] and (nrdE [ECDH1ME8569_2591] and nrdF [ECDH1ME8569_2592])) or (grxB [ECDH1ME8569_0999] and (nrdE [ECDH1ME8569_2591] and nrdF [ECDH1ME8569_2592])) or (grxC [ECDH1ME8569_3495] and (nrdE [ECDH1ME8569_2591] and nrdF [ECDH1ME8569_2592])) or (grxD [ECDH1ME8569_1598] and (nrdE [ECDH1ME8569_2591] and nrdF [ECDH1ME8569_2592]))

139. Ribonucleoside-triphosphate reductase (ATP) (flavodoxin) (RNTR1c2)
   ATP + 2 Flavodoxin reduced + 2 H+ → DATP + 2 Flavodoxin semi oxidized + H2O  (cytosol)
   Genes: (fldA [ECDH1ME8569_0642] and fpr [ECDH1ME8569_3793] and nrdD [ECDH1ME8569_4094] and nrdG [ECDH1ME8569_4093]) or (fldB [ECDH1ME8569_2797] and fpr [ECDH1ME8569_3793] and nrdD [ECDH1ME8569_4094] and nrdG [ECDH1ME8569_4093]) or (fldA [ECDH1ME8569_0642] and nrdD [ECDH1ME8569_4094]) or (fldB [ECDH1ME8569_2797] and nrdD [ECDH1ME8569_4094])

140. Ribonucleoside-triphosphate reductase (GTP) (flavodoxin) (RNTR2c2)
   2 Flavodoxin reduced + GTP + 2 H+ → DGTP + 2 Flavodoxin semi oxidized + H2O  (cytosol)
   Genes: (fldA [ECDH1ME8569_0642] and fpr [ECDH1ME8569_3793] and nrdD [ECDH1ME8569_4094] and nrdG [ECDH1ME8569_4093]) or (fldB [ECDH1ME8569_2797] and fpr [ECDH1ME8569_3793] and nrdD [ECDH1ME8569_4094] and nrdG [ECDH1ME8569_4093]) or (fldA [ECDH1ME8569_0642] and nrdD [ECDH1ME8569_4094]) or (fldB [ECDH1ME8569_2797] and nrdD [ECDH1ME8569_4094])

141. Diguanylate cyclase (DGUNC)
   2 GTP → Cyclic diguanosine monophosphate + 2 Diphosphate  (cytosol)
   Genes: EcDH1_2131 or EcDH1_2132